EC 1.2.4.1: pyruvate dehydrogenase (acetyl-transferring)

Reaction catalysed:
- N(6)-[(R)-lipoyl]-L-lysyl-[protein] + pyruvate + H(+) = N(6)-[(R)-S(8)-acetyldihydrolipoyl]-L-lysyl-[protein] + CO2
Other names: pyruvate:lipoamide 2-oxidoreductase (decarboxylating and acceptor-acetylating); pyruvate decarboxylase; pyruvate dehydrogenase; pyruvate dehydrogenase (lipoamide); pyruvate dehydrogenase complex; pyruvic acid dehydrogenase; pyruvic dehydrogenase
Comments:
- It is a component (in multiple copies) of EC 1.2.1.104 in which it is bound to a core of molecules of EC 2.3.1.12, which also binds multiple copies of EC 1.8.1.4.
- It does not act on free lipoamide or lipoyllysine, but only on the lipoyllysine residue in EC 2.3.1.12.
Class: Oxidoreductases (EC 1.-.-.-) > Acting on the aldehyde or oxo group of donors (EC 1.2.-.-) > With a disulfide as acceptor (EC 1.2.4.-)
Rhea reactions: N(6)-[(R)-lipoyl]-L-lysyl-[protein] + pyruvate + H(+) = N(6)-[(R)-S(8)-acetyldihydrolipoyl]-L-lysyl-[protein] + CO2 (RHEA:19189)
Cofactors recorded on its proteins: thiamine diphosphate (120), Mg(2+) (37), (R)-lipoate (2)

Swiss-Prot proteins (120 in 70 organisms):
- Acholeplasma laidlawii: pdhA (P35485), pdhB (P35488)
- Arabidopsis thaliana (Mouse-ear cress): E1 ALPHA (P52901), IAR4 (Q8H1Y0), PDH-E1 ALPHA (O24457), PDH2 (Q38799), PDH-E1 BETA (Q9C6Z3), E1-BETA-2 (O64688)
- Ascaris suum (Pig roundworm) (Ascaris lumbricoides): P26267, P26269, P26268
- Azotobacter vinelandii: P10801
- Bacillus cereus: pdhA (Q4MTG0)
- Bacillus subtilis (strain 168): pdhA (P21881), pdhB (P21882)
- Bos taurus (Bovine): PDHA1 (A7MB35), PDHB (P11966)
- Buchnera aphidicola subsp. Acyrthosiphon pisum (strain APS) (Acyrthosiphon pisum symbiotic bacterium): aceE (P57301)
- Buchnera aphidicola subsp. Baizongia pistaciae (strain Bp): aceE (Q89AR0)
- Buchnera aphidicola subsp. Schizaphis graminum (strain Sg): aceE (Q8K9T9)
- Caenorhabditis elegans: pdha-1 (P52899), pdhb-1 (O44451)
- Canis lupus familiaris (Dog) (Canis familiaris): PDHA1 (P49823)
- Chaetosphaeridium globosum (Charophycean green alga) (Herposteiron globosum): pdhB (Q8MA03)
- Chara vulgaris (Common stonewort): pdhB (Q1ACL0)
- Chlorokybus atmophyticus (Soil alga): pdhB (A2CI50)
- Corynebacterium glutamicum (strain ATCC 13032 / DSM 20300 / JCM 1318 / BCRC 11384 / CCUG 27702 / LMG 3730 / NBRC 12168 / NCIMB 10025 / NRRL B-2784 / 534): aceE (Q8NNF6)
- Cupriavidus necator (strain ATCC 17699 / DSM 428 / KCTC 22496 / NCIMB 10442 / H16 / Stanier 337) (Ralstonia eutropha): pdhA (Q59097)
- Cyanidioschyzon merolae (strain NIES-3377 / 10D) (Unicellular red alga): pdhB (Q85FX1)
- Cyanidium caldarium (Red alga): pdhB (Q9TLS3)
- Dictyostelium discoideum (Social amoeba): pdhA (Q54C70), pdhB (Q86HX0)
- Drosophila melanogaster (Fruit fly): Pdhb (Q7K5K3)
- Escherichia coli (strain K12): aceE (P0AFG8)
- Escherichia coli O157:H7: aceE (P0AFG9)
- Geobacillus stearothermophilus (Bacillus stearothermophilus): pdhA (P21873), pdhB (P21874)
- Gracilaria tenuistipitata var. liui (Red alga): pdhB (Q6B8T1)
- Haemophilus influenzae (strain ATCC 51907 / DSM 11121 / KW20 / Rd): aceE (P45119)
- Homo sapiens (Human): PDHA2 (P29803), PDHA1 (P08559), PDHB (P11177)
- Kluyveromyces lactis (strain ATCC 8585 / CBS 2359 / DSM 70799 / NBRC 1267 / NRRL Y-1140 / WM37) (Yeast) (Candida sphaerica): PDA1 (O13366)
- Leifsonia xyli subsp. xyli (strain CTCB07): pdhB (Q6ABX8)
- Macaca fascicularis (Crab-eating macaque) (Cynomolgus monkey): PDHA1 (Q8HXW9)
- Mesocricetus auratus (Golden hamster): PDHB (P86222)
- Mesostigma viride (Green alga): pdhB (Q9MUR4)
- Mus musculus (Mouse): Pdha2 (P35487), Pdha1 (P35486), Pdhb (Q9D051)
- Mycobacterium tuberculosis (strain ATCC 25618 / H37Rv): aceE (P9WIS9)
- Mycobacterium tuberculosis (strain CDC 1551 / Oshkosh): aceE (P9WIS8)
- Mycolicibacterium smegmatis (strain ATCC 700084 / mc(2)155) (Mycobacterium smegmatis): aceE (A0R0B0)
- Mycoplasmoides genitalium (strain ATCC 33530 / DSM 19775 / NCTC 10195 / G37) (Mycoplasma genitalium): pdhA (P47516), pdhB (P47515)
- Mycoplasmoides pneumoniae (strain ATCC 29342 / M129 / Subtype 1) (Mycoplasma pneumoniae): pdhA (P75390), pdhB (P75391)
- Oryza sativa subsp. japonica (Rice): Os02g0739600 (Q6Z5N4), Os06g0246500 (Q654V6), Os04g0119400 (Q7XTJ3), Os08g0536000 (Q6Z1G7), Os09g0509200 (Q0J0H4), Os12g0616900 (Q2QM55), Os03g0645100 (Q10G39)
- Pan troglodytes (Chimpanzee): PDHA1 (A5A6L0)
- Pisum sativum (Garden pea) (Lathyrus oleraceus): P52902, P52904
- Pongo abelii (Sumatran orangutan) (Pongo pygmaeus abelii): PDHA1 (Q5R490), PDHB (Q5RE79)
- Porphyra purpurea (Red seaweed) (Ulva purpurea): pdhA (P51267), pdhB (P51266)
- Pseudomonas aeruginosa (strain ATCC 15692 / DSM 22644 / CIP 104116 / JCM 14847 / LMG 12228 / 1C / PRS 101 / PAO1): aceE (Q59637)
- Pyropia yezoensis (Susabi-nori) (Porphyra yezoensis): pdhA (Q1XDM0), pdhB (Q1XDM1)
- Rattus norvegicus (Rat): Pdha2 (Q06437), Pdha1 (P26284), Pdhb (P49432)
- Rhizobium meliloti (strain 1021) (Ensifer meliloti) (Sinorhizobium meliloti): pdhA (Q9R9N5), pdhB (Q9R9N4)
- Rickettsia bellii (strain RML369-C): pdhA (Q1RJX4), pdhB (Q1RJX3)
- Rickettsia conorii (strain ATCC VR-613 / Malish 7): pdhA (Q92IS3), pdhB (Q92IS2)
- Rickettsia felis (strain ATCC VR-1525 / URRWXCal2) (Rickettsia azadi): pdhA (Q4UKQ6), pdhB (Q4UKQ7)
- Rickettsia prowazekii (strain Madrid E): pdhA (Q9ZDR4), pdhB (Q9ZDR3)
- Rickettsia typhi (strain ATCC VR-144 / Wilmington): pdhA (Q68XA9), pdhB (Q68XA8)
- Saccharomyces cerevisiae (strain ATCC 204508 / S288c) (Baker's yeast): PDA1 (P16387), PDB1 (P32473)
- Schizosaccharomyces pombe (strain 972 / ATCC 24843) (Fission yeast): pda1 (Q10489), pdb1 (Q09171)
- Sminthopsis macroura (Stripe-faced dunnart): PDHA (P52900)
- Solanum tuberosum (Potato): P52903, P81419
- Staphylococcus aureus: pdhB (P0A0A3)
- Staphylococcus aureus (strain COL): pdhA (Q5HGZ1), pdhB (Q5HGZ0)
- Staphylococcus aureus (strain MRSA252): pdhA (Q6GHZ2), pdhB (Q6GHZ1)
- Staphylococcus aureus (strain MSSA476): pdhA (Q6GAC1), pdhB (Q6GAC0)
- Staphylococcus aureus (strain MW2): pdhA (P60090), pdhB (P0A0A2)
- Staphylococcus aureus (strain Mu50 / ATCC 700699): pdhA (P60089), pdhB (P0A0A1)
- Staphylococcus aureus (strain N315): pdhA (Q820A6), pdhB (P99063)
- Staphylococcus epidermidis (strain ATCC 12228 / FDA PCI 1200): pdhA (Q8CPN3), pdhB (Q8CPN2)
- Staphylococcus epidermidis (strain ATCC 35984 / DSM 28319 / BCRC 17069 / CCUG 31568 / BM 3577 / RP62A): pdhA (Q5HQ76), pdhB (Q5HQ75)
- Staurastrum punctulatum (Green alga) (Cosmoastrum punctulatum): pdhB (Q32RS0)
- Sus scrofa (Pig): PDHA1 (P29804)
- Thermochaetoides thermophila (strain DSM 1495 / CBS 144.50 / DAOM 24625 / IMI 039719) (Chaetomium thermophilum): CTHT_0069820 (G0SHF3), CTHT_0006350 (G0RYE0)
- Zygnema circumcarinatum (Green alga): pdhB (Q32RM2)
- Zymomonas mobilis subsp. mobilis (strain ATCC 31821 / ZM4 / CP4): pdhA (O66112), pdhB (O66113)
